Pathway figure: Mutagenesis caused by 8-oxoguanine and mammalian defense systems
Paper: Cellular Levels of 8-Oxoguanine in either DNA or the Nucleotide Pool Play Pivotal Roles in Carcinogenesis and Survival of Cancer Cells. Yusaku Nakabeppu. Int J Mol Sci. 2014 Jul;15(7):12543-12557. PMC4139859, F2
Candidate Homo sapiens genes, from OCR of the figure and alias matching: OGG1, NUDT1, MUTYH

Caption: Mutagenesis caused by 8-oxoguanine and mammalian defense systems. In the mutagenesis pathway, 8-oxoguanine (GO) accumulates in DNA, via the incorporation of 8-oxo-dGTP from the nucleotide pool or because of direct oxidation of DNA. This increases the occurrence of A:T to C:G or G:C to T:A transversion mutations after two rounds of replication. Red line: mutagenic pathway. In the defense systems, MTH1 hydrolyzes 8-oxo-dGTP to 8-oxo-dGMP and pyrophosphate. 8-oxo-dGMP is further converted to nucleoside, 8-oxodeozyguanosine (8-oxo-dG), thus avoiding their incorporation into DNA. 8-oxoG DNA glycosylase (OGG1) removes 8-oxoG to initiate base excision repair (BER). OGG1 preferentially excises 8-oxoG opposite cytosine. MutY homolog (MUTYH) excises the adenine inserted opposite 8-oxoG in the template strand. Once cytosine is inserted opposite 8-oxoG during the BER initiated by MUTYH, OGG1 can remove the 8-oxoG residue opposite cytosine. However, adenine can be reinserted opposite 8-oxoG during BER (dashed red line). In mammals, the mismatch repair machinery recognizes 8-oxoG opposite adenine in template DNA and excises the 8-oxoG containing nascent strand (green line). OGG1 may enhance A to C transversion if it excises 8-oxoG opposite cytosine that had been inserted opposite 8-oxoG paired with the adenine in the template DNA (dashed blue line). Blue lines: BER pathways. Modified from Ref. [].
